Relations of Homo sapiens TDRKH in Comparative Toxicogenomics Database, through Pathway Commons
Gene-to-gene relations here were derived automatically, often by joining two papers through a shared chemical. They need not mean that one gene acts on the other.

TDRKH has its expression controlled by NOG [PMID 27188386]; TP53 [PMID 19946333].
TDRKH is affected by N(alpha)-methyl-L-tryptophan [PMID 31054353]; aflatoxin B1 [PMID 27153756]; benzo[a]pyrene [PMID 27901495]; butanal [PMID 30002397]; caffeine [PMID 35688186]; calcitriol [PMID 16002434]; dorsomorphin [PMID 27188386]; fragrance [PMID 24768652]; heptanal [PMID 30002397]; hexanal [PMID 30002397]; ivermectin [PMID 32959892]; lead(0) [PMID 31636367]; methylmercury chloride [PMID 28001369]; nonanal [PMID 30002397]; octanal [PMID 30002397]; panobinostat [PMID 26272509, 27188386]; paracetamol [PMID 22230336, 29067470, 33387578]; pentanal [PMID 30002397]; perfluorooctanoic acid [PMID 26879310]; phenylmercury acetate [PMID 26272509, 27188386]; propanal [PMID 30002397]; silicon dioxide [PMID 25895662]; sunitinib [PMID 31533062]; thimerosal [PMID 27188386]; trichostatin A [PMID 24935251, 28542535].
TDRKH is affected by urethane [PMID 28818685]; valproic acid [PMID 23179753, 26272509, 27188386].